Regulator: BCL2 (BCL2 apoptosis regulator)
Species: Homo sapiens
Database: CollecTRI2
Regulator class: candidate transcription cofactor
Content: signed links from curated resources and from text mining of abstracts (ExTRI2); counts in brackets are statements of an increase or a decrease

Activated targets (224):
- ABCB1: ExTRI2; PMID 11410409
- ABCC1: ExTRI2; PMID 21968975
- ABCC3: ExTRI2 (2 up, 1 down); PMID 11775848, 21968975
- ACAN: ExTRI2 (4 up, 1 down); PMID 12616533, 15936918, 10440927, 20589931, 23416353
- ACTA2: ExTRI2; PMID 37200808
- AKT2 (AKT serine/threonine kinase 2): ExTRI2; PMID 20514445
- ALB: ExTRI2 (2 up, 0 down); PMID 27960154, 16233383, 20376322
- ALCAM: ExTRI2; PMID 16865058
- APAF1: ExTRI2 (3 up, 1 down); PMID 15767553, 10791976, 15657356, 11457460, 21886181
- ASCL1: ExTRI2; PMID 31493044
- ATP2A2: ExTRI2 (2 up, 0 down); PMID 9788433, 25731682
- ATP6V0A4: ExTRI2; PMID 11796145
- AVP: ExTRI2 (4 up, 2 down); PMID 23013026, 16133124, 18499746, 18727420
- AXL: ExTRI2; PMID 10482985
- BAG1: ExTRI2 (2 up, 0 down); PMID 18704778, 16102724, 15916487, 12823208
- BAK1: ExTRI2 (42 up, 17 down); PMID 18178565, 26494789, 23707954, 23524027, 25183449, 19074266, 10367743, 9311611 and 76 more
- BBC3: ExTRI2 (24 up, 6 down); PMID 18835564, 21159778, 24052572, 17283183, 21850486, 33783663, 19444283, 30500985 and 43 more
- BCL11A: ExTRI2; PMID 34382935
- BCL2A1: ExTRI2 (10 up, 3 down); PMID 36563682, 34572804, 16760668, 8752150, 7478596, 12965200, 10914496, 16339527 and 19 more
- BCL2L1: ExTRI2 (35 up, 16 down); PMID 28945232, 12576461, 17920946, 10367743, 17609769, 10050882, 10215167, 21546570 and 78 more
- BCL2L11: ExTRI2 (60 up, 15 down); PMID 23358890, 17234957, 21451108, 33039369, 19805519, 22538851, 15133508, 24052572 and 89 more
- BCL2L14: ExTRI2; PMID 33468997
- BCL2L15: ExTRI2; PMID 19557800, 35140891, 25242332
- BCL2L2: ExTRI2 (3 up, 0 down); PMID 17234957, 19458239, 11146504, 23708561, 16924235, 17459056, 29024661, 19654003 and 2 more
- BCL6: ExTRI2; PMID 8703825, 37193683
- BCLAF1: ExTRI2; PMID 35321563
- BDNF: ExTRI2; PMID 21916846, 19486334
- BID: ExTRI2 (6 up, 3 down); PMID 23088871, 26758067, 36565718, 29368980, 9727492, 12441076, 12912970, 24956542 and 7 more
- BIK: ExTRI2 (5 up, 3 down); PMID 21063407, 17873911, 9380411, 36565718, 10500065, 25767602, 11971188, 12952595 and 5 more
- BIRC5: ExTRI2; PMID 31124291, 23787700
- BMF: ExTRI2 (3 up, 0 down); PMID 17234957, 21398407, 37992684, 23088871
- BNIP3: ExTRI2 (9 up, 2 down); PMID 19745228, 21097397, 22966396, 9575197, 31509440, 17928241, 25891311, 26317696 and 12 more
- BNIP3L: ExTRI2 (2 up, 0 down); PMID 15695738, 18267069
- BOK (BCL2 family apoptosis regulator BOK): ExTRI2 (3 up, 0 down); PMID 26949185, 31570337, 15377339, 27098698, 36289446, 36060797, 24075958, 21184732
- CASP5: ExTRI2; PMID 8702803
- CAT: ExTRI2 (5 up, 4 down); PMID 11596115, 8752134, 23621258, 15240130, 10726970
- CBS: ExTRI2; PMID 23315129
- CCNA2 (cyclin A2): ExTRI2; PMID 8041712
- CCND1: ExTRI2 (10 up, 1 down); PMID 11313702, 10884916, 12480939, 18375822, 15770521, 31124291, 29159834, 28078009 and 1 more
- CCND3: ExTRI2; PMID 15770521
- CD2: ExTRI2; PMID 16321440
- CD40: ExTRI2; PMID 8671627
- CD5: ExTRI2; PMID 23267098
- CD79A: ExTRI2; PMID 15153542
- CD80: ExTRI2; PMID 16315863
- CD83: ExTRI2; PMID 16315863
- CD86 (CD86 molecule): ExTRI2; PMID 16315863
- CDH2 (cadherin 2): ExTRI2; PMID 29844816
- CDH5: ExTRI2 (2 up, 0 down); PMID 22562824
- CDK1: ExTRI2 (3 up, 1 down); PMID 10542199, 8910474, 10956385, 15770521
- CDK2: ExTRI2 (5 up, 0 down); PMID 9857178, 15105561, 12485875, 19609756, 15770521, 29159834, 12420213
- CDK4: ExTRI2; PMID 15770521, 12420213
- CDKN1B (cyclin dependent kinase inhibitor 1B): ExTRI2 (10 up, 2 down); PMID 34636187, 10766421, 12420213, 12123335, 10233423, 23124840, 8790367, 10848600 and 4 more
- CDKN2A (cyclin dependent kinase inhibitor 2A): ExTRI2 (3 up, 2 down); PMID 33452364, 35432205, 37385572, 15770521, 12468913
- CHAT: ExTRI2 (3 up, 1 down); PMID 34209365, 7472523, 11852979
- CHRNA7: ExTRI2; PMID 31227712
- CIB1: ExTRI2; PMID 12722479
- CLCN3: ExTRI2; PMID 15256454
- CLDN3: ExTRI2; PMID 31626040
- CLDN5: ExTRI2; PMID 31626040
- COL1A1: ExTRI2 (2 up, 0 down); PMID 24707467, 26852895
- CREB1: ExTRI2; PMID 23013026, 26358273
- CTSS: ExTRI2; PMID 22227450
- CXCL1: ExTRI2 (6 up, 0 down); PMID 17572663, 17942898, 16951185, 15958549, 18283335
- CXCL8 (C-X-C motif chemokine ligand 8): ExTRI2 (11 up, 0 down); PMID 17572663, 11280784, 17942898, 19484147, 15958549, 16951185, 12580959, 18283335 and 1 more
- CYP4F3 (cytochrome P450 family 4 subfamily F member 3): ExTRI2; PMID 16233383
- DCTN6: ExTRI2 (11 up, 1 down); PMID 19139629, 10848600, 18023519, 18758240, 18818203, 19447221, 15770521, 14996500 and 4 more
- DDIT3: ExTRI2 (2 up, 1 down); PMID 9044846, 25266628
- DEDD: ExTRI2; PMID 32113682
- DEK (DEK proto-oncogene): ExTRI2; PMID 25340858
- DIABLO: ExTRI2; PMID 11726499, 23539542, 16540663
- DRAM1: ExTRI2; PMID 19949306
- EGF: ExTRI2; PMID 19484147
- EGFR (epidermal growth factor receptor): ExTRI2 (2 up, 0 down); PMID 25756510, 11920601
- EGR1: ExTRI2; PMID 12727447
- EI24: ExTRI2; PMID 16212649
- ENO2: ExTRI2; PMID 8633098, 8815872, 12040073
- EOMES (eomesodermin): ExTRI2; PMID 17202336
- ERCC1: ExTRI2; PMID 23856142
- ETNK2: ExTRI2; PMID 33531692
- FASN: ExTRI2; PMID 33789749
- FGF2: ExTRI2; PMID 26173295
- FLT1: ExTRI2; PMID 15625106
- FLT3: ExTRI2; PMID 22422053
- FN1: ExTRI2; PMID 17133361, 15292044
- FOS: ExTRI2 (4 up, 2 down); PMID 9419976, 15326476, 19375463, 15994927, 9364213
- FOSB: ExTRI2; PMID 15994927
- FOSL1 (FOS like 1, AP-1 transcription factor subunit): ExTRI2; PMID 15994927
- FURIN: ExTRI2; PMID 15584904
- G0S2: ExTRI2; PMID 19706769
- GAP43 (growth associated protein 43): ExTRI2; PMID 18502309
- GAS5: ExTRI2; PMID 31894330
- GLB1: ExTRI2; PMID 27462784
- GPX4 (glutathione peroxidase 4): ExTRI2; PMID 36693553
- GZMB: ExTRI2 (2 up, 0 down); PMID 30165256, 16339537
- HAS2: ExTRI2; PMID 37144356
- HCFC1: ExTRI2; PMID 11189485
- HGF: ExTRI2 (2 up, 0 down); PMID 26173295, 32428505
- HIF1A: ExTRI2 (8 up, 0 down); PMID 20668552, 23836782, 15604270, 15987743, 26884845, 34616873, 27543313, 12205045 and 2 more
- HK2: ExTRI2; PMID 29258429, 26616394
- HLA-DQB2: ExTRI2; PMID 9916699
- HMGA1: ExTRI2; PMID 20530667
- HMOX1: ExTRI2 (2 up, 1 down); PMID 9108435, 36693553, 26074776, 32361914
- HNF4A: ExTRI2; PMID 27960154
- HOXA9: ExTRI2; PMID 24177192
- HRAS: ExTRI2 (2 up, 0 down); PMID 11149753
- HSP90B1: ExTRI2; PMID 9038234
- HSPA5: ExTRI2; PMID 9038234
- IFI27: ExTRI2 (2 up, 0 down); PMID 18375822
- IFNG: ExTRI2; PMID 21734077, 21282736
- IGF1R: ExTRI2 (3 up, 0 down); PMID 15120582, 11571630, 12730680
- IL10: ExTRI2; PMID 35193595
- IL2RA: ExTRI2; PMID 16321440
- IL6: ExTRI2 (4 up, 4 down); PMID 19484147, 15755285, 12476423, 9223771, 35742844, 17510525
- IL6ST: ExTRI2; PMID 16098047
- INHA: ExTRI2; PMID 7588311, 11700863, 15899158
- IRS2: ExTRI2; PMID 22967286
- JUN: ExTRI2 (3 up, 1 down); PMID 15326476, 15994927, 12225874, 9816016
- JUND: ExTRI2; PMID 15994927
- KDR: ExTRI2 (3 up, 0 down); PMID 15625106, 15235888
- KITLG: ExTRI2; PMID 16427619
- KLF2 (KLF transcription factor 2): ExTRI2; PMID 14565932
- KLK10: ExTRI2; PMID 26616394
- KRT10: ExTRI2; PMID 16185262
- KRT14: ExTRI2; PMID 10674380
- KRT18 (keratin 18): ExTRI2; PMID 27960154
- LAMP2: ExTRI2; PMID 22227450
- LGALS3: ExTRI2; PMID 37961365
- LITAF: ExTRI2; PMID 16212649
- MAP2 (microtubule associated protein 2): ExTRI2; PMID 37371846
- MAPK1: ExTRI2 (2 up, 0 down); PMID 20868662, 15326476
- MAPK3: ExTRI2; PMID 15326476
- MCL1: ExTRI2 (39 up, 23 down); PMID 28945232, 17234957, 33514658, 24367627, 26392332, 36240005, 16686729, 36924905 and 82 more
- MDM2: ExTRI2 (3 up, 1 down); PMID 9649502, 20856941, 7742528, 11927338
- MEIS1: ExTRI2; PMID 24177192
- MFN2 (mitofusin 2): ExTRI2; PMID 29463805, 27548349
- MIR10B: ExTRI2; PMID 26394044
- MIR449A: ExTRI2; PMID 24260067
- MLKL: ExTRI2; PMID 31839993, 33976222
- MME (membrane metalloendopeptidase): ExTRI2; PMID 26621338
- MMP14: ExTRI2; PMID 15920759, 18568946
- MMP2: ExTRI2 (18 up, 0 down); PMID 19258038, 15994927, 12085233, 20036222, 25826088, 9872414, 15920759, 17382917
- MMP7: ExTRI2; PMID 15920759
- MMP9: ExTRI2 (8 up, 2 down); PMID 20145039, 10873619, 10738245, 36047726, 9872414, 25755089
- MOG: ExTRI2; PMID 11085881
- MT2A: ExTRI2; PMID 12136178
- MTOR: ExTRI2; PMID 37287455, 30429451
- MUC5AC: ExTRI2; PMID 33118512
- MYC: ExTRI2 (11 up, 6 down); PMID 16554306, 15243561, 17145575, 11775218, 36583297, 18726487, 15207644, 11778549 and 11 more
- NELFA: ExTRI2; PMID 37592709
- NEUROD1: ExTRI2 (3 up, 0 down); PMID 31493044
- NEUROD2: ExTRI2; PMID 31493044
- NGF: ExTRI2; PMID 17306206
- NOS1: ExTRI2; PMID 11744329
- NOS3: ExTRI2; PMID 18417716, 20656893
- NR4A1: ExTRI2; PMID 18079734, 28714224
- NTF4: ExTRI2; PMID 21916846
- NTRK1: ExTRI2; PMID 12934111
- OCLN: ExTRI2; PMID 31626040
- ODC1: ExTRI2; PMID 16520895
- OGG1: ExTRI2; PMID 16056251
- PC: ExTRI2 (2 up, 0 down); PMID 14503847
- PCDHGA3 (protocadherin gamma subfamily A, 3): ExTRI2; PMID 27748813
- PCNA: ExTRI2 (2 up, 0 down); PMID 11276013, 34716503, 12722479
- PLAU: ExTRI2 (3 up, 0 down); PMID 17382917, 9872414
- PLAUR: ExTRI2 (5 up, 0 down); PMID 14660675
- PLCG1: ExTRI2; PMID 10834929
- PLP1: ExTRI2; PMID 11085881
- PMAIP1: ExTRI2 (15 up, 11 down); PMID 35443750, 17283183, 24052572, 23429261, 37679323, 12952892, 19737931, 19901272 and 25 more
- PRL: ExTRI2; PMID 22420628
- PROS1: ExTRI2; PMID 19375463
- PTGS2: ExTRI2 (4 up, 1 down); PMID 37919369, 16458114, 10751555, 17916073
- PTK2B: ExTRI2; PMID 16215670
- PTPN1: ExTRI2; PMID 11832424, 18729219
- PTPN11 (protein tyrosine phosphatase non-receptor type 11): ExTRI2; PMID 11832424
- PTRH2: ExTRI2; PMID 25770104
- RAF1: ExTRI2 (2 up, 0 down); PMID 12721288, 12631622, 12536201, 27543313
- RASA1: ExTRI2; PMID 15377339
- RB1 (RB transcriptional corepressor 1): ExTRI2; PMID 10848600, 10228014
- RBL2: ExTRI2 (2 up, 0 down); PMID 10848600, 10228014
- RBP3: ExTRI2; PMID 12957146
- RET: ExTRI2; PMID 20704575
- RTN3: ExTRI2; PMID 17379544
- RUNX3: ExTRI2; PMID 34996838
- SEMA5A: ExTRI2 (2 up, 0 down); PMID 30454024
- SKP2: ExTRI2; PMID 15605273
- SLC2A1: ExTRI2; PMID 15120582, 24064771, 36850263
- SLC60A2: ExTRI2; PMID 18853313
- SMAD1: ExTRI2; PMID 15470494
- SMARCA5: ExTRI2; PMID 36766816
- SNAI2: ExTRI2; PMID 20730573
- SNAP25: ExTRI2; PMID 8848256
- SOD2: ExTRI2 (2 up, 0 down); PMID 10328866, 25499851
- SOX9: ExTRI2 (5 up, 0 down); PMID 12616533, 15975921, 23416353, 34624089
- STAT2: ExTRI2; PMID 15377339
- STAT3: ExTRI2 (2 up, 0 down); PMID 26430964, 19341726
- SYP (synaptophysin): ExTRI2; PMID 37371846
- TBX3: ExTRI2 (2 up, 0 down); PMID 31493044
- TEK: ExTRI2; PMID 15625106
- TGFA: ExTRI2; PMID 11920601
- TGFB1: ExTRI2 (2 up, 0 down); PMID 20594261, 35193595
- TGFB2: ExTRI2; PMID 15584904
- TH: ExTRI2 (2 up, 1 down); PMID 16133124, 11232239, 18727420
- TIMP1: ExTRI2 (3 up, 0 down); PMID 19910689, 10626822, 10873619, 26366732, 20594261, 22713471
- TIMP2: ExTRI2 (2 up, 1 down); PMID 9872414, 12085233, 26366732
- TK1: ExTRI2; PMID 11888891
- TLX2: ExTRI2; PMID 11735260
- TNC: ExTRI2; PMID 18417716
- TNFSF10: ExTRI2; PMID 33207682, 15637055
- TNFSF11 (TNF superfamily member 11): ExTRI2; PMID 37002492
- TP53: ExTRI2 (20 up, 17 down); PMID 10037739, 11276013, 8702745, 26456506, 7553620, 11532334, 21090107, 30088538 and 27 more
- TRAF3: ExTRI2; PMID 24634600
- TRAF4: ExTRI2; PMID 24634600
- TRBV20OR9-2: ExTRI2; PMID 8228820
- TRIM29: ExTRI2; PMID 35845310
- TRPM2: ExTRI2 (2 up, 0 down); PMID 9033638, 26839633
- TYMS: ExTRI2; PMID 23856142, 8324744
- TYR: ExTRI2; PMID 9927066
- VEGFA: ExTRI2 (28 up, 4 down); PMID 21233846, 12205045, 17942898, 14660675, 17991582, 15987743, 10744622, 10845553 and 16 more
- VIM: ExTRI2; PMID 29844816
- WWOX: ExTRI2; PMID 16360296
- XBP1: ExTRI2; PMID 26319553
- YWHAQ: ExTRI2; PMID 38100125
- ZP3: ExTRI2; PMID 10379884

Repressed targets (166):
- AFP: ExTRI2; PMID 10583368, 16542289
- AKT1: ExTRI2 (4 up, 3 down); PMID 27548349, 15987743, 16215670, 31002121, 14563488, 32093809, 24466179
- ANXA2: ExTRI2; PMID 28476852
- AOPEP: ExTRI2; PMID 8741688
- APEX1: ExTRI2 (0 up, 2 down); PMID 22677530, 16554306, 18263880
- APP: ExTRI2; PMID 20411026
- ATG5: ExTRI2 (0 up, 2 down); PMID 7796880, 18424910
- ATP2A1: ExTRI2; PMID 22360692
- BAX: ExTRI2 (84 up, 95 down); PMID 35799597, 9551035, 18178565, 11125544, 9315550, 9551962, 12716434, 28556798 and 214 more
- BCL2L13: ExTRI2; PMID 37679323
- BECN1: ExTRI2 (6 up, 24 down); PMID 31218746, 28767174, 37250358, 22466960, 25349027, 20010695, 25693418, 37034518 and 31 more
- BGLAP: ExTRI2; PMID 33906980, 20518070, 34716503
- BIRC2: ExTRI2 (1 up, 2 down); PMID 18343029, 21822457, 12388702
- BIRC3: ExTRI2 (1 up, 1 down); PMID 17666799, 21822457
- BMP4: ExTRI2 (2 up, 3 down); PMID 22521772, 31493044
- BRCA1: ExTRI2; PMID 22677530, 21444675
- BSG: ExTRI2; PMID 20650803
- BTG1: ExTRI2 (1 up, 2 down); PMID 16818519
- CA9: ExTRI2 (1 up, 1 down); PMID 17991582
- CALR: ExTRI2; PMID 12086875
- CASP1: ExTRI2 (3 up, 6 down); PMID 17418785, 36762489, 8795621, 12242728, 9316636, 12962907, 19223583, 8655577 and 2 more
- CASP2: ExTRI2 (2 up, 4 down); PMID 15817479, 14576769, 15197350
- CASP3: ExTRI2 (23 up, 63 down); PMID 16465208, 9464943, 8619857, 10085291, 20589931, 17354625, 10762322, 26456506 and 75 more
- CASP7: ExTRI2 (1 up, 1 down); PMID 8617712, 17534449, 23509778
- CASP8: ExTRI2 (0 up, 10 down); PMID 17136498, 16925970, 18309355, 17574045, 9837871, 29927992, 12441076, 25535898 and 2 more
- CASP9: ExTRI2 (1 up, 9 down); PMID 19944120, 35574508, 15188275, 17942905, 30080692, 34419099, 25535898, 25770104 and 2 more
- CCL2: ExTRI2; PMID 36047726
- CD27 (CD27 molecule): ExTRI2 (1 up, 1 down); PMID 16315863, 20569988
- CD4: ExTRI2 (0 up, 2 down); PMID 17130789, 32247860, 7959648
- CD44: ExTRI2; PMID 23422486
- CD8A: ExTRI2; PMID 17130789, 32247860
- CDA: ExTRI2; PMID 25452615
- CDC25A: ExTRI2 (0 up, 2 down); PMID 18838868
- CDC42: ExTRI2; PMID 18838868
- CDH1: ExTRI2 (0 up, 5 down); PMID 29844816, 26091803, 7775580, 24213572, 12890751
- CDKN1A: ExTRI2 (12 up, 15 down); PMID 7553620, 35799597, 9927186, 21528344, 10585263, 10884916, 28423593, 8519683 and 19 more
- CES2: ExTRI2; PMID 8947558, 8795621
- CFLAR: ExTRI2 (1 up, 2 down); PMID 31954371, 19798106, 17673311
- CLU: ExTRI2 (1 up, 1 down); PMID 9033638, 21753125
- COL11A2: ExTRI2 (0 up, 3 down); PMID 16465207
- COX4I1: ExTRI2; PMID 11511111
- COX5A: ExTRI2 (1 up, 1 down); PMID 19834492
- COX5B: ExTRI2; PMID 19834492
- COX8A: ExTRI2 (1 up, 1 down); PMID 17510660, 22334654
- CRMP1: ExTRI2; PMID 29860115
- CRTAP: ExTRI2; PMID 9671409
- CRYAB: ExTRI2 (0 up, 5 down); PMID 11546795, 15326476
- CTNNB1: ExTRI2 (1 up, 2 down); PMID 22521772, 32905449, 25969134
- CTSB: ExTRI2; PMID 21964739, 8947558
- CTSG: ExTRI2; PMID 37151875
- CXCL12: ExTRI2; PMID 28055968
- CXCL13: ExTRI2 (1 up, 2 down); PMID 37304286
- CXCL2: ExTRI2; PMID 12057915
- CYCS: ExTRI2 (2 up, 9 down); PMID 24383086, 12477809, 11162629, 10822385, 9694712, 11080180, 30091159, 10956420 and 7 more
- DFFA: ExTRI2 (0 up, 2 down); PMID 15623604, 11948412
- DIDO1: ExTRI2; PMID 10393935
- DMP1: ExTRI2; PMID 20518070
- DSP (desmoplakin): ExTRI2; PMID 26091803
- E2F1: ExTRI2 (0 up, 3 down); PMID 10848600, 21850486
- EIF2AK2: ExTRI2; PMID 24013665
- ERBB2: ExTRI2 (1 up, 3 down); PMID 16704097, 10845553, 9421349, 33951110, 30962322
- EZH2: ExTRI2; PMID 33288562
- FAS: ExTRI2 (1 up, 6 down); PMID 9454907, 10917176, 17257501, 8702433, 12439913, 9766678, 12776577, 15467462 and 1 more
- FASLG (Fas ligand): ExTRI2 (1 up, 8 down); PMID 10920278, 10432288, 18639625, 12776577, 9766678
- FAU: ExTRI2; PMID 15543234
- FCGR2B: ExTRI2; PMID 23341540, 11753646
- FKBP8: ExTRI2; PMID 17379601, 17942410
- FOLH1: ExTRI2 (1 up, 1 down); PMID 19937163, 21282736
- FOXP3: ExTRI2; PMID 21742968
- GADD45A: ExTRI2 (2 up, 3 down); PMID 35799597, 9927186, 32900352, 16212649
- GAPDH: ExTRI2; PMID 11520893
- GDE1: ExTRI2; PMID 20876285
- GPT: ExTRI2; PMID 11242124
- GSDMD: ExTRI2; PMID 31839993
- GSR: ExTRI2 (1 up, 1 down); PMID 10726970, 8752134
- GSTK1: ExTRI2; PMID 9678489
- HBB: ExTRI2 (0 up, 2 down); PMID 10627292
- HRK: ExTRI2 (4 up, 4 down); PMID 10779415, 36411649, 9130713, 15377339, 17428807, 28841435, 25697951, 23159945 and 2 more
- HSP90AA1: ExTRI2; PMID 27222013, 23828170
- HSPB2: ExTRI2; PMID 27222013
- IFT43: ExTRI2 (0 up, 3 down); PMID 8619857, 8655577, 14646503
- IGFBP3: ExTRI2; PMID 25372635, 24466179
- IL1B (interleukin 1 beta): ExTRI2 (2 up, 3 down); PMID 20649584, 8619857, 17510525, 35809377, 15818317
- IL2: ExTRI2 (1 up, 2 down); PMID 8790367, 9109491
- ITIH3: ExTRI2; PMID 36644154
- ITPR1: ExTRI2 (0 up, 13 down); PMID 24762814, 30989245, 28179071, 24137498, 37356134, 15263017, 23058917, 36926591 and 3 more
- ITPR3: ExTRI2 (0 up, 10 down); PMID 29074990, 36045908, 18698039, 21818117, 33450506, 29131545, 22955373, 28179071 and 15 more
- KCNA1: ExTRI2; PMID 11401838
- KCNA5: ExTRI2; PMID 11401838
- KCNB1 (potassium voltage-gated channel subfamily B member 1): ExTRI2; PMID 11401838
- KHDRBS1: ExTRI2; PMID 30059366
- KIT: ExTRI2 (0 up, 2 down); PMID 12842708, 16321440
- KLK3: ExTRI2; PMID 11596021, 21282736
- KRT1: ExTRI2; PMID 11179500, 10674380
- LAP3: ExTRI2; PMID 8947558
- LDHA (lactate dehydrogenase A): ExTRI2 (0 up, 2 down); PMID 10100870
- LGALS13: ExTRI2; PMID 18258591
- MAP1LC3A: ExTRI2 (0 up, 3 down); PMID 35611688, 24476894, 19565656
- MAP3K1: ExTRI2; PMID 9201973
- MAPK14: ExTRI2 (1 up, 3 down); PMID 15314290, 11555660, 12029621, 15099705
- MAPK8: ExTRI2 (5 up, 8 down); PMID 9430725, 30034795, 14733915, 10409755, 9682214, 10200552, 8702992, 18262755 and 4 more
- MEF2C: ExTRI2; PMID 26172269
- MIR1271: ExTRI2; PMID 30248541
- MIR211: ExTRI2; PMID 26599548
- MIR34A: ExTRI2; PMID 33502806
- MLANA: ExTRI2; PMID 26599548
- MLIP: ExTRI2; PMID 9334807
- MSH2: ExTRI2; PMID 22677530, 15619620
- NFE2L2: ExTRI2 (1 up, 1 down); PMID 36693553, 35935054
- NFKB1: ExTRI2; PMID 9885901
- NFKBIA: ExTRI2 (0 up, 4 down); PMID 9727009, 10506215, 12167626, 11055326
- NLRP1 (NLR family pyrin domain containing 1): ExTRI2 (1 up, 5 down); PMID 19223583, 17418785
- NOS2: ExTRI2 (2 up, 2 down); PMID 15314290, 20557688, 9091316, 10751555
- NPEPPS: ExTRI2; PMID 10537358
- NQO1: ExTRI2; PMID 26074776, 17180084
- NR0B2: ExTRI2 (0 up, 2 down); PMID 26838806
- NUP62: ExTRI2 (0 up, 2 down); PMID 25349027, 20885445, 35123989
- OS9: ExTRI2; PMID 32900352
- PARP1: ExTRI2 (0 up, 12 down); PMID 22677530, 9811453, 11790116, 8612815, 22689920, 9396780, 9051794, 8637709 and 3 more
- PBX1: ExTRI2; PMID 8757523
- PHLDA3: ExTRI2; PMID 29072699
- PLA2G1B: ExTRI2 (0 up, 4 down); PMID 11749963, 7540278, 11749964
- PLAT: ExTRI2; PMID 18642241
- POMC: ExTRI2; PMID 11383462
- PPP1R15A: ExTRI2; PMID 11241327
- PRDM1: ExTRI2 (1 up, 1 down); PMID 19433448, 23054396
- PRKCD: ExTRI2 (1 up, 3 down); PMID 15033812, 15588722, 8557034
- PRPS2: ExTRI2; PMID 26004865
- PTEN: ExTRI2 (1 up, 2 down); PMID 23663432, 23119114, 14765130
- PTK2: ExTRI2; PMID 11313702, 11832424
- PXN: ExTRI2; PMID 17786945, 11832424
- RAD51: ExTRI2; PMID 12359302
- RHO: ExTRI2 (1 up, 1 down); PMID 8933760
- ROCK1: ExTRI2 (1 up, 1 down); PMID 32710350, 15242775
- RYR2: ExTRI2; PMID 27543313, 29760956
- S100A7: ExTRI2; PMID 16082188
- S100A9: ExTRI2 (1 up, 2 down); PMID 16082188
- SAT1: ExTRI2 (1 up, 1 down); PMID 23891576, 26796279
- SAV1: ExTRI2 (0 up, 2 down); PMID 30867124
- SMPD2: ExTRI2 (0 up, 3 down); PMID 10918609, 9506997, 26232616
- SNCA: ExTRI2 (0 up, 2 down); PMID 31707034, 35287150, 30059366
- SOCS3: ExTRI2 (1 up, 1 down); PMID 19738059, 22951829
- SOD1: ExTRI2 (1 up, 2 down); PMID 23621258, 25082878, 27543313, 11744329
- SOX4: ExTRI2 (1 up, 1 down); PMID 15557816
- SPHK1: ExTRI2 (1 up, 1 down); PMID 15637591, 14988393
- SPP1: ExTRI2; PMID 17133361, 34716503
- SQSTM1: ExTRI2; PMID 23479509
- STAT5A: ExTRI2; PMID 33452364
- STK3: ExTRI2 (0 up, 2 down); PMID 30867124
- SUFU: ExTRI2; PMID 28945232
- TCF3: ExTRI2; PMID 8757523
- THBS1: ExTRI2 (1 up, 2 down); PMID 17133361, 15292044
- TMBIM6: ExTRI2 (1 up, 1 down); PMID 20193962, 18299329, 20597862
- TMEM175: ExTRI2; PMID 35913019
- TNF: ExTRI2 (4 up, 8 down); PMID 17130789, 12057915, 15755285, 35742844, 9223771, 12476423, 17510525, 21734077 and 2 more
- TNFRSF10A: ExTRI2; PMID 19786087
- TNFRSF1A: ExTRI2 (0 up, 2 down); PMID 21868309, 24634600
- TOP2A: ExTRI2 (1 up, 1 down); PMID 23856142, 8741674
- TP53AIP1: ExTRI2; PMID 12019168
- TRPM1: ExTRI2; PMID 26599548
- TXN: ExTRI2 (0 up, 2 down); PMID 15803370
- TYMP: ExTRI2; PMID 10845553
- UTRN: ExTRI2 (1 up, 1 down); PMID 29463805, 15520274
- VDR: ExTRI2; PMID 22340174
- WT1: ExTRI2; PMID 33452364
- XIAP: ExTRI2 (2 up, 9 down); PMID 11585775, 36411649, 14563488, 17136320, 22711886, 15623604, 12388702, 18475287 and 2 more

Targets with no sign in the literature, given a positive sign by the database's default rules (75):
- ADAM17 (ADAM metallopeptidase domain 17): ExTRI2; PMID 18568946
- ADRB1 (adrenoceptor beta 1): ExTRI2; PMID 29258429
- AMBRA1 (autophagy and beclin 1 regulator 1): ExTRI2; PMID 21468095
- APOL6 (apolipoprotein L6): ExTRI2; PMID 21646352
- AQP1 (aquaporin 1 (Colton blood group)): ExTRI2; PMID 36471694
- AR (androgen receptor): ExTRI2; PMID 21869905
- BCAM (basal cell adhesion molecule (Lutheran blood group)): ExTRI2; PMID 15528961
- BCL2L12 (BCL2 like 12): ExTRI2; PMID 36271053, 23292833, 30417787, 15033711, 22747515, 15493871
- BNIP2 (BCL2 interacting protein 2): ExTRI2; PMID 25208769, 10551883
- CASP8AP2 (caspase 8 associated protein 2): ExTRI2; PMID 9024666
- CCN2 (cellular communication network factor 2): ExTRI2; PMID 31124291
- CD163 (CD163 molecule): ExTRI2; PMID 17130789
- CD24 (CD24 molecule): ExTRI2; PMID 28418843
- CD274 (CD274 molecule): ExTRI2; PMID 34942512
- CENPV (centromere protein V): ExTRI2; PMID 9054611
- CFTR (CF transmembrane conductance regulator): ExTRI2; PMID 15561710
- CHCHD2 (coiled-coil-helix-coiled-coil-helix domain containing 2): ExTRI2; PMID 37221428
- CISD2 (CDGSH iron sulfur domain 2): ExTRI2; PMID 24974737
- CS (citrate synthase): ExTRI2; PMID 12241083
- ERN1 (endoplasmic reticulum to nucleus signaling 1): ExTRI2; PMID 26319553
- ERN2 (endoplasmic reticulum to nucleus signaling 2): ExTRI2; PMID 38117250
- GCLM (glutamate-cysteine ligase modifier subunit): ExTRI2; PMID 36644383
- GFAP (glial fibrillary acidic protein): ExTRI2; PMID 25108738, 10464363
- GJA1 (gap junction protein alpha 1): ExTRI2; PMID 20717707
- GSN (gelsolin): ExTRI2; PMID 27543313
- HPGDS (hematopoietic prostaglandin D synthase): ExTRI2; PMID 36644383
- HPRT1 (hypoxanthine phosphoribosyltransferase 1): ExTRI2; PMID 10220568
- HTRA2 (HtrA serine peptidase 2): ExTRI2; PMID 20125124
- IDH1 (isocitrate dehydrogenase (NADP(+)) 1): ExTRI2; PMID 31768950
- IGF1 (insulin like growth factor 1): ExTRI2; PMID 22038727
- IGFBP2 (insulin like growth factor binding protein 2): ExTRI2; PMID 18568946
- IGHD (immunoglobulin heavy constant delta): ExTRI2; PMID 15990705, 34534532, 10961899, 19190694, 8582448, 2543982, 16194898, 20698113 and 2 more
- IL17A (interleukin 17A): ExTRI2; PMID 33968184
- IL4 (interleukin 4): ExTRI2; PMID 15749878
- IQSEC2 (IQ motif and Sec7 domain ArfGEF 2): ExTRI2; PMID 8649811
- IRS1 (insulin receptor substrate 1): ExTRI2; PMID 10679027
- ISYNA1 (inositol-3-phosphate synthase 1): ExTRI2; PMID 22629368
- ITPR2 (inositol 1,4,5-trisphosphate receptor type 2): ExTRI2; PMID 25499268
- KLF4 (KLF transcription factor 4): ExTRI2; PMID 24065485
- LCK (LCK proto-oncogene, Src family tyrosine kinase): ExTRI2; PMID 14565826
- LIFR (LIF receptor subunit alpha): ExTRI2; PMID 37287455
- MAOA (monoamine oxidase A): ExTRI2; PMID 16829576
- MAP2K7 (mitogen-activated protein kinase kinase 7): ExTRI2; PMID 15975921
- MGP (matrix Gla protein): ExTRI2; PMID 18568946
- MIR30B (microRNA 30b): ExTRI2; PMID 24178239
- MITF (melanocyte inducing transcription factor): ExTRI2; PMID 33741716, 26599548
- MLF1 (myeloid leukemia factor 1): ExTRI2; PMID 26563351
- MMP13 (matrix metallopeptidase 13): ExTRI2; PMID 22713471
- MPO (myeloperoxidase): ExTRI2; PMID 17130789
- MUC1 (mucin 1, cell surface associated): ExTRI2; PMID 26091803
- MYF5 (myogenic factor 5): ExTRI2; PMID 9679150
- MYOD1 (myogenic differentiation 1): ExTRI2; PMID 9679150
- NAF1 (nuclear assembly factor 1 ribonucleoprotein): ExTRI2; PMID 22343142
- NOLC1 (nucleolar and coiled-body phosphoprotein 1): ExTRI2; PMID 14996500
- PAX5 (paired box 5): ExTRI2; PMID 37193683
- PDCD2 (programmed cell death 2): ExTRI2; PMID 37658265
- POU4F1 (POU class 4 homeobox 1): ExTRI2; PMID 10329733
- PPA1 (inorganic pyrophosphatase 1): ExTRI2; PMID 20376316
- PPID (peptidylprolyl isomerase D): ExTRI2; PMID 19498210
- PROM1 (prominin 1): ExTRI2; PMID 36565970
- PSIP1 (PC4 and SRSF1 interacting protein 1): ExTRI2; PMID 15326476
- PTPN12 (protein tyrosine phosphatase non-receptor type 12): ExTRI2; PMID 11832424
- PTPRC (protein tyrosine phosphatase receptor type C): ExTRI2; PMID 37304286
- RUNX2 (RUNX family transcription factor 2): ExTRI2; PMID 33906980
- S100A16 (S100 calcium binding protein A16): ExTRI2; PMID 31118765
- SERPINB5 (serpin family B member 5): ExTRI2; PMID 31986422, 32621200
- SFN (stratifin): ExTRI2; PMID 21076048
- SLC25A6 (solute carrier family 25 member 6): ExTRI2; PMID 12543814
- STC1 (stanniocalcin 1): ExTRI2; PMID 18568946, 30747219
- TERT (telomerase reverse transcriptase): ExTRI2; PMID 18156740, 15369445
- TGM2 (transglutaminase 2): ExTRI2; PMID 11053771
- TNFRSF10B (TNF receptor superfamily member 10b): ExTRI2; PMID 17257501
- TXNRD1 (thioredoxin reductase 1): ExTRI2; PMID 22629368
- VDAC1 (voltage dependent anion channel 1): ExTRI2; PMID 23663973, 25681439, 30287344
- XRCC6 (X-ray repair cross complementing 6): ExTRI2; PMID 22677530
